# PPP2CB
Organism: Homo sapiens
Identifier: P62714
Protein name: Serine/threonine-protein phosphatase 2A catalytic subunit beta isoform

Regulation collected from pathway and interaction resources:
- PPP2R1A (Serine/threonine-protein phosphatase 2A 65 kDa regulatory subunit A alpha isoform) activates PPP2CB [HINT, IntAct, SIGNOR, SPIKE, Wang; PMID 12370081, 15936019, 19156129, 26496610, 27880917, 28330616, 33961781, 35271311, 16039140]
- PPME1 (Protein phosphatase methylesterase 1) inhibits PPP2CB [HINT, SIGNOR; PMID 19156129, 27880917, 33961781, 35271311, 18394995]
- MAPK14 (Mitogen-activated protein kinase 14) acts on PPP2CB [ACSN; PMID 11274345, 12738796, 15187187, 18039929]
- STRN (Striatin) activates PPP2CB [HINT, SIGNOR; PMID 26496610, 33961781, 35271311, 29802198]
- STRN4 (Striatin-4) activates PPP2CB [HINT, SIGNOR; PMID 26496610, 33961781, 29802198]
- LCMT1 (Leucine carboxyl methyltransferase 1) activates PPP2CB [HPRD, SIGNOR; PMID 10600115, 18394995]
- TLX1 (T-cell leukemia homeobox protein 1) inhibits PPP2CB [Lit-BM-17, SIGNOR, SPIKE; PMID 9009195, 15897879]
- AMBRA1 (Activating molecule in BECN1-regulated autophagy protein 1) activates PPP2CB [SIGNOR; PMID 25438055]
- PRKCB (Protein kinase C beta type) acts on PPP2CB [HPRD, PhosphoPoint; PMID 8749392]
- SET (Protein SET) inhibits PPP2CB [SIGNOR; PMID 21806989]
- Signalling regulators without a cited paper, each activates PPP2CB: TGFBR2 [Wang]
- AR (Androgen receptor) regulates transcription of PPP2CB [HTRIdb; PMID 20610535]
- hsa-miR-183 targets the mRNA of PPP2CB [miRTarBase; PMID 25152390]
- Binding partners, no direction known: AXIN2 [IntAct, Wang; PMID 10698523]; IGBP1 [HINT, InnateDB, IntAct; PMID 19156129, 26496610, 27880917, 33961781, 35271311, 9647778]; PPP2CA [HINT, Wang; PMID 27880917, 35271311]; PPP2R1B [HINT, Wang; PMID 12370081, 19156129, 26496610, 33961781, 35271311]; PPP2R5C [HINT, Wang; PMID 27880917, 33961781]; PPP2R5D [HINT, Wang; PMID 26496610, 27880917, 33961781, 35271311]; PPP2R5E [HINT, Wang; PMID 19156129, 26496610, 27880917, 33961781]; PPP4C [HINT, IntAct, SPIKE; PMID 17353931, 26496610, 27880917, 33961781, 17145710]; SGO1 [HPRD, Wang; PMID 16541024, 16541025]; STK24 [HINT, IntAct, SPIKE; PMID 17353931, 26496610, 32707033, 17145710]; STRIP1 [HINT, IntAct; PMID 18782753, 25531779, 26496610, 33961781, 35271311]

Intercellular roles and location: intracellular